MNXR178090: Mg2+-ATPase

Reaction: H(+) (MNXM1) [side 1] + 1-18:1(9Z)-2-18:1(9Z)-phosphatidylglycerophosphate (MNXM338644) [side 2] + ADP (MNXM40333) [side 1] + phosphate (MNXM9) [side 1] = 1-18:1(9Z)-2-18:1(9Z)-phosphatidylglycerophosphate (MNXM338644) [side 1] + ATP (MNXM3) [side 1] + H2O (WATER) [side 1]
Mass and charge balanced. Transport between compartments.
EC numbers: 3.6.3.1 (Transferred entry: 7.6.2.1)

The same reaction in each source database:
- ModelSEED rxn27584 (Mg2+-ATPase; 3.6.3.1-RXN.ce.araexp.CPDQT-521_CPDQT-521; Flippase; Phospholipid-transporting ATPase): H2O [inside] + ATP [inside] + 1-18:1(9Z)-2-18:1(9Z)-phosphatidylglycerophosphate [inside] = ADP [inside] + Phosphate [inside] + H+ [inside] + 1-18:1(9Z)-2-18:1(9Z)-phosphatidylglycerophosphate [outside]
